1,2-diacetylbenzene
Carassius auratus, Comparative Toxicogenomics Database, MeSH C048792

Effects on cell and tissue processes:
- [1,2-diacetylbenzene results in decreased neuron projection development] which results in decreased growth cone, in Retinal Neurons (PMID 37981056)
- 1,2-diacetylbenzene results in decreased neuron projection development, in Retinal Neurons (PMID 37981056)
